EC 2.4.1.30: 1,3-beta-oligoglucan phosphorylase (BRENDA) (part 1 of 2)
Synonyms: beta-1,3-oligoglucan phosphorylase, beta-1,3-oligoglucan:orthophosphate glucosyltransferase II, laminaridextrin phosphorylase, LOPase, More, phosphorylase, 1,3-beta-oligoglucan
MetaCyc pathways: laminaribiose degradation

Protein:
- Euglena gracilis, Euglena gracilis Z, Ochromonas malhamensis, Homo sapiens, Ochromonas danica, Poterioochromonas malhamensis, Ochromonas sp., Paenibacillus polymyxa, uncultured bacterium [Marechal 1967a, Marechal 1967b, Kitaoka 1991, Kitaoka 2002, Singh 2020, Ubiparip 2021, Bulmer 2021]
- A0A2I6SUQ9 (cf. EC 2.4.1.97); Euglena gracilis var. saccharophila [De Doncker 2024]
- A0A8D4WWT7; Euglena gracilis [Ubiparip 2021, Bulmer 2021]
- ANT_17590 (E8N5S1); Anaerolinea thermophila, Anaerolinea thermophila DSM 14523, Anaerolinea thermophila JCM 11388, Anaerolinea thermophila NBRC 100420, Anaerolinea thermophila UNI-1 [De Doncker 2024]

Reaction and mechanism:
- [(1->3)-beta-D-glucosyl]n + phosphate = [(1->3)-beta-D-glucosyl]n-1 + alpha-D-glucose 1-phosphate (inversion mechanism); Euglena gracilis [Kitaoka 2002]

Natural substrates and products:
- (1,3-beta-D-glucosyl)n-1 + alpha-D-glucose 1-phosphate <=> (1,3-beta-D-glucosyl)n + phosphate; Euglena gracilis [Marechal 1967a, Marechal 1967b]
- (1,3-beta-D-glucosyl)n-1 + alpha-D-glucose 1-phosphate <=> (1,3-beta-D-glucosyl)n + phosphate (role in utilization of the storage polysaccharide paramylon, i.e. beta-1,3-glucan); Euglena gracilis [Kitaoka 2002]
- [(1->3)-beta-D-glucosyl]n + alpha-D-glucose 1-phosphate <=> [(1->3)-beta-D-glucosyl]n+1 + phosphate; Euglena gracilis var. saccharophila [De Doncker 2024]
- [(1->3)-beta-D-glucosyl]n + phosphate -> [(1->3)-beta-D-glucosyl]n-1 + alpha-D-glucose 1-phosphate; Paenibacillus polymyxa [Bulmer 2021]
- [(1->3)-beta-D-glucosyl]n + phosphate <=> [(1->3)-beta-D-glucosyl]n-1 + alpha-D-glucose 1-phosphate; Ochromonas danica, Poterioochromonas malhamensis, Euglena gracilis, Ochromonas sp., Anaerolinea thermophila, Euglena gracilis var. saccharophila, Anaerolinea thermophila DSM 14523, Anaerolinea thermophila JCM 11388, Anaerolinea thermophila NBRC 100420, Anaerolinea thermophila UNI-1 [Ubiparip 2021, Bulmer 2021, De Doncker 2024]
- [(1->3)-beta-D-glucosyl]n-1 + alpha-D-glucose 1-phosphate <=> [(1->3)-beta-D-glucosyl]n + phosphate; Euglena gracilis, Ochromonas sp., Anaerolinea thermophila, Anaerolinea thermophila DSM 14523, Anaerolinea thermophila JCM 11388, Anaerolinea thermophila NBRC 100420, Anaerolinea thermophila UNI-1 [Bulmer 2021, De Doncker 2024]

Substrates and products:
- EC 2.4.1.30 and EC 2.4.1.31 catalyze the same reaction but with different quantitative specificities, EC 2.4.1.30 phosphorolyzes laminaritriose and higher homologues at a greater rate than laminaribiose, while the opposite behavior is observed with EC 2.4.1.31 i.e. laminaribiose phosphorylase; Euglena gracilis [Marechal 1967b]
- alpha-methylglucoside and laminarin are no acceptors; Euglena gracilis [Marechal 1967b]
- analysis of product profile. Specific activity of AtbetaOGP toward alternative acceptor substrates sucrose and fructose in a coupled reaction with sucrose phosphorylase (SP), overview. Bifidobacterium SP (BaSP) and couples its activity to that of AtbetaOGP. BaSP converts sucrose into alphaG1P in the presence of inorganic phosphate (Pi), while AtbetaOGP utilizes the formed glucosyl phosphate to iteratively elongate growing beta-1,3-(oligo)glucan chains, thereby releasing Pi and enabling its recycling; Anaerolinea thermophila, Anaerolinea thermophila DSM 14523, Anaerolinea thermophila JCM 11388, Anaerolinea thermophila NBRC 100420, Anaerolinea thermophila UNI-1 [De Doncker 2024]
- crystalline oligosaccharides (DP 30) are produced by a partially purified beta-1,3-D-glucan phosphorylase extract from the microalga Euglena gracilis; Euglena gracilis [Bulmer 2021]
- does not act on laminarin and paramylon; Euglena gracilis [Marechal 1967a]
- recombinant enzyme PapP shows neither synthetic activity in the presence of D-Glc and alpha-D-Glc-1P, nor phosphorolysis activity towards Glc-Glc disaccharides with different linkages. Nonetheless, phosphorolysis assays with DP3 to DP6 reveal its preference for longer substrates. These results strongly suggest that PapP can only operate on beta-1,3 linear oligosaccharide acceptors with DP greater than 2, evidencing its different specificity from GH149 glucan phosphorylases; Paenibacillus polymyxa [Bulmer 2021]
- the enzyme can synthesize carbohydrates of DP 2-30 with beta-1,3 linkages. Substrates are laminaribiose (Lam2), Lam3, Lam4, Lam5, Lam6, laminarin, cellotriose (Cel3), Cel4, Cel5, sophorose, methyl beta-D-glucopyranoside, and p-nitrophenyl beta-D-glucopyranoside; Ochromonas danica [Ubiparip 2021]
- the enzyme can utilize the substrates laminarin, chrysolaminarin, cellobiose, glucose, maltose, and beta-methylglucoside; Poterioochromonas malhamensis [Ubiparip 2021]
- the enzyme has a broad acceptor specificity. Substrate are D-glucose, laminaribiose (Lam2), Lam3, Lam4, Lam5, and Lam6, as well as laminarin, allose, mannose, galactose, L-idose, beta-methyl-D-glucoside, 1,5-anhydro-D-glucitol, 2-deoxy-D-glucose, glucosamine, N-acetylglucosamine, D- or L-xylose, sophorose, cellobiose, gentiobiose, phenyl-beta-D-glucoside, O-nitrophenyl-beta-D-glucoside, m-nitrophenyl-beta-D-glucoside, p-nitrophenyl-beta-D-glucoside, salicin, maltose, paramylon treated with KOH, alpha-methylglucoside, beta-methylglucoside, 6-deoxyglucose, lyxose, ribose, L-arabinose, fructose, L-sorbose, sucrose; Euglena gracilis [Ubiparip 2021]
- (1,3-beta-D-glucosyl)n-1 + alpha-D-glucose 1-phosphate <=> (1,3-beta-D-glucosyl)n + phosphate; Euglena gracilis, Euglena gracilis Z, Ochromonas malhamensis [Kitaoka 1991, Kitaoka 2002]
- 2-deoxy-D-glucose + alpha-D-glucose 1-phosphate <=> ? + phosphate; Euglena gracilis [Ubiparip 2021]
- 6-deoxy-D-glucose + alpha-D-glucose 1-phosphate <=> ? + phosphate; Euglena gracilis [Ubiparip 2021]
- [(1->3)-beta-D-glucosyl]n-1 + alpha-D-glucose 1-phosphate <=> [(1->3)-beta-D-glucosyl]n + phosphate; Ochromonas danica, Poterioochromonas malhamensis, Euglena gracilis [Ubiparip 2021]
- alpha-methylglucoside + alpha-D-glucose 1-phosphate <=> ? + phosphate; Euglena gracilis [Ubiparip 2021]
- alpha-phenylglucoside + alpha-D-glucose 1-phosphate <=> 1,3-beta-D-glucosyl-alpha-phenylglucoside + phosphate (very low activity); Euglena gracilis [Marechal 1967b]
- arbutin + alpha-D-glucose 1-phosphate <=> 1,3-beta-D-glucosylarbutin + phosphate; Euglena gracilis [Marechal 1967a]
- beta-D-Glc-(1->3)-beta-D-Glc-(1->4)-beta-D-Glc + alpha-D-galactose 1-phosphate -> beta-D-Gal-(1->3)-beta-D-Glc-(1->3)-beta-D-Glc-(1->4)-D-Glc + phosphate; Homo sapiens [Singh 2020]
- beta-D-Glc-(1->4)-beta-D-Glc-(1->3)-D-Glc + alpha-D-galactose 1-phosphate -> beta-D-Gal-(1->3)-beta-D-Glc-(1->4)-beta-D-Glc-(1->3)-D-Glc + phosphate; Homo sapiens [Singh 2020]
- beta-D-Glc-(1->4)-beta-D-Glc-(1->4)-D-Glc + alpha-D-galactose 1-phosphate -> beta-D-Gal-(1->3)-beta-D-Glc-(1->4)-beta-D-Glc-(1->4)-D-Glc + phosphate; Homo sapiens [Singh 2020]
- beta-methylglucoside + alpha-D-glucose 1-phosphate <=> 1,3-beta-D-glucosyl-beta-methylglucoside + phosphate; Euglena gracilis [Marechal 1967a]
- beta-methylglucoside + alpha-D-glucose 1-phosphate <=> ? + phosphate; Poterioochromonas malhamensis, Euglena gracilis [Ubiparip 2021]
- beta-phenylglucoside + alpha-D-glucose 1-phosphate <=> 1,3-beta-D-glucosyl-beta-phenylglucoside + phosphate; Euglena gracilis [Marechal 1967a]
- cellobiose + alpha-D-galactose 1-phosphate -> beta-D-Gal-(1->3)-beta-D-Glc-(1->4)-D-Glc + phosphate (0.1% activity compared to alpha-D-glucose 1-phosphate); Homo sapiens [Singh 2020]
- cellobiose + alpha-D-glucosamine 1-phosphate -> beta-D-GlcN-(1->3)-beta-D-Glc-(1->4)-D-Glc + phosphate (24% activity compared to alpha-D-glucose 1-phosphate); Homo sapiens [Singh 2020]
- cellobiose + alpha-D-glucose 1-phosphate -> ? (100% activity); Homo sapiens [Singh 2020]
- cellobiose + alpha-D-glucose 1-phosphate <=> ?; Euglena gracilis [Marechal 1967a]
- cellobiose + alpha-D-glucose 1-phosphate <=> cellotriose + phosphate; Poterioochromonas malhamensis, Euglena gracilis [Ubiparip 2021]
- cellobiose + alpha-D-mannose 1-phosphate -> beta-D-Man-(1->3)-beta-D-Glc-(1->4)-D-Glc + phosphate (0.4% activity compared to alpha-D-glucose 1-phosphate); Homo sapiens [Singh 2020]
- cellopentaose + alpha-D-glucose 1-phosphate <=> cellohexaose + phosphate; Ochromonas danica, Euglena gracilis [Ubiparip 2021]
- cellotetraose + alpha-D-glucose 1-phosphate <=> cellopentaose + phosphate; Ochromonas danica, Euglena gracilis [Ubiparip 2021]
- cellotriose + alpha-D-glucose 1-phosphate <=> cellotetraose + phosphate; Ochromonas danica, Euglena gracilis [Ubiparip 2021]
- chrysolaminarin + alpha-D-glucose 1-phosphate <=> ? + phosphate; Poterioochromonas malhamensis, Euglena gracilis [Ubiparip 2021]
- D-glucose + alpha-D-glucose 1-phosphate <=> laminaribiose + phosphate; Euglena gracilis, Poterioochromonas malhamensis, Anaerolinea thermophila, Euglena gracilis var. saccharophila, Anaerolinea thermophila DSM 14523, Anaerolinea thermophila JCM 11388, Anaerolinea thermophila NBRC 100420, Anaerolinea thermophila UNI-1 [Marechal 1967a, Marechal 1967b, Ubiparip 2021, De Doncker 2024]
- D-maltose + alpha-D-glucose 1-phosphate <=> maltotriose + phosphate; Poterioochromonas malhamensis, Euglena gracilis [Ubiparip 2021]
- fructose + alpha-D-glucose 1-phosphate <=> ? + phosphate; Euglena gracilis [Ubiparip 2021]
- gentiobiose + alpha-D-glucose 1-phosphate <=> 1,3-beta-D-glucosylgentiobiose + phosphate; Euglena gracilis [Marechal 1967a]
- gentiobiose + alpha-D-glucose 1-phosphate <=> ? + phosphate; Euglena gracilis [Ubiparip 2021]
- L-arabinose + alpha-D-glucose 1-phosphate <=> ? + phosphate; Euglena gracilis [Ubiparip 2021]
- L-idose + alpha-D-glucose 1-phosphate <=> ? + phosphate; Euglena gracilis [Ubiparip 2021]
- L-sorbose + alpha-D-glucose 1-phosphate <=> ? + phosphate; Euglena gracilis [Ubiparip 2021]
- laminaribiose + alpha-D-galactose 1-phosphate -> beta-D-Gal-(1->3)-beta-D-Glc-(1->3)-D-Glc + phosphate (0.5% activity compared to alpha-D-glucose 1-phosphate); Homo sapiens [Singh 2020]
- laminaribiose + alpha-D-glucosamine 1-phosphate -> ? (60% activity compared to alpha-D-glucose 1-phosphate); Homo sapiens [Singh 2020]
- laminaribiose + alpha-D-glucose 1-phosphate -> laminaritriose + phosphate (100% activity); Homo sapiens [Singh 2020]
- laminaribiose + alpha-D-glucose 1-phosphate <=> laminaritriose + phosphate; Euglena gracilis, Ochromonas danica [Marechal 1967b, Ubiparip 2021]
- laminaribiose + alpha-D-glucose 1-phosphate <=> laminaritriose + phosphate (product: product analysis method); Euglena gracilis [Marechal 1967a]
- laminaribiose + alpha-D-mannose 1-phosphate -> ? (2% activity compared to alpha-D-glucose 1-phosphate); Homo sapiens [Singh 2020]
- laminaribiose + phosphate <=> D-glucose + alpha-D-glucose 1-phosphate; Euglena gracilis [Marechal 1967b, Kitaoka 2002]
- laminaribiosyl-beta-1,4-glucose + alpha-D-glucose 1-phosphate <=> laminaritriosyl-beta-1,4-glucose + phosphate; Euglena gracilis [Marechal 1967a]
- laminaribiosyl-p-hydroquinone + alpha-D-glucose 1-phosphate <=> laminaritriosyl-p-hydroquinone + phosphate; Euglena gracilis [Marechal 1967a, Marechal 1967b]
- laminaribiosyl-saligenin + alpha-D-glucose 1-phosphate <=> laminaritriosyl-saligenin + phosphate; Euglena gracilis [Marechal 1967a]
- laminaribiosyl-saligenin + alpha-D-glucose 1-phosphate <=> laminaritriosyl-saligenin + phosphate (best acceptor); Euglena gracilis [Marechal 1967b]
- laminaridextrins + alpha-D-glucose 1-phosphate <=> ?; Euglena gracilis [Marechal 1967a]
- laminariheptaose + alpha-D-glucose 1-phosphate <=> laminarioctaose + phosphate; Euglena gracilis [Marechal 1967a]
- laminarihexaose + alpha-D-glucose 1-phosphate <=> laminariheptaose + phosphate; Ochromonas danica, Euglena gracilis [Ubiparip 2021]
- laminarin + alpha-D-glucose 1-phosphate <=> ? + phosphate; Poterioochromonas malhamensis, Euglena gracilis [Ubiparip 2021]
- laminaripentaose + alpha-D-glucose 1-phosphate <=> laminarihexaose + phosphate; Ochromonas danica, Euglena gracilis [Ubiparip 2021]
- laminaripentaose + alpha-D-glucose 1-phosphate <=> laminarihexaose + phosphate (low activity); Euglena gracilis [Marechal 1967a]
- laminaripentaose + phosphate <=> laminaritetraose + alpha-D-glucose 1-phosphate; Euglena gracilis [Marechal 1967b]
- laminaritetraose + alpha-D-glucose 1-phosphate <=> laminaripentaose + phosphate; Ochromonas danica, Euglena gracilis [Ubiparip 2021]
- laminaritetraose + alpha-D-glucose 1-phosphate <=> laminaripentaose + phosphate (low activity); Euglena gracilis [Marechal 1967a, Marechal 1967b]
- laminaritetraose + phosphate <=> laminaritriose + alpha-D-glucose 1-phosphate; Euglena gracilis [Marechal 1967b]
- laminaritetraosyl-saligenin + alpha-D-glucose 1-phosphate <=> laminaripentaosyl-saligenin + phosphate; Euglena gracilis [Marechal 1967a]
- laminaritetraosyl-saligenin + alpha-D-glucose 1-phosphate <=> laminaripentaosyl-saligenin + phosphate (low activity); Euglena gracilis [Marechal 1967b]
- laminaritriose + alpha-D-glucose 1-phosphate <=> laminaritetraose + phosphate; Euglena gracilis, Ochromonas danica [Marechal 1967a, Ubiparip 2021]
- laminaritriose + phosphate <=> laminaribiose + alpha-D-glucose 1-phosphate; Euglena gracilis [Kitaoka 2002]
- laminaritriosyl-p-hydroquinone + alpha-D-glucose 1-phosphate <=> laminaritetraosyl-p-hydroquinone + phosphate; Euglena gracilis [Marechal 1967a]
- laminaritriosyl-p-hydroquinone + alpha-D-glucose 1-phosphate <=> laminaritetraosyl-p-hydroquinone + phosphate (low activity); Euglena gracilis [Marechal 1967b]
- laminaritriosyl-saligenin + alpha-D-glucose 1-phosphate -> laminaritetraosyl-saligenin + phosphate (low activity); Euglena gracilis [Marechal 1967b]
- laminaritriosyl-saligenin + alpha-D-glucose 1-phosphate <=> laminaritetraosyl-saligenin + phosphate; Euglena gracilis [Marechal 1967a]
- paramylon + phosphate <=> ?; Ochromonas malhamensis [Kitaoka 2002]
- phenyl-beta-D-glucoside + alpha-D-glucose 1-phosphate <=> ? + phosphate; Euglena gracilis [Ubiparip 2021]
- salicin + alpha-D-glucose 1-phosphate <=> 1,3-beta-D-glucosylsalicin + phosphate; Euglena gracilis [Marechal 1967a]
- salicin + alpha-D-glucose 1-phosphate <=> ? + phosphate; Euglena gracilis [Ubiparip 2021]
- sophorose + alpha-D-glucose 1-phosphate <=> ? + phosphate; Ochromonas danica, Euglena gracilis [Ubiparip 2021]
- sucrose + alpha-D-glucose 1-phosphate <=> ? + phosphate; Euglena gracilis [Ubiparip 2021]

Activators (+):
- absolute requirement for sulfhydryl groups; Euglena gracilis [Marechal 1967a, Marechal 1967b, Kitaoka 2002]
- 2-mercaptoethanol (activation); Euglena gracilis [Marechal 1967b]

Inhibitors (-):
- hydroquinone (strongly inhibits in absence of 2-mercaptoethanol); Euglena gracilis [Marechal 1967a, Marechal 1967b]
- iodoacetate; Euglena gracilis [Marechal 1967b]
- p-mercuribenzoate (strong inhibition); Euglena gracilis [Marechal 1967b]
- UMP (in phosphorolysis, 30% inhibition at 3 mM); Euglena gracilis [Marechal 1967a]

KM:
- Michaelis-Menten kinetics; Anaerolinea thermophila [De Doncker 2024]
- 0.04 mM for alpha-D-glucosamine 1-phosphate (with cellobiose as acceptor, at pH 7.0 and 37°C); Homo sapiens [Singh 2020]
- 0.05 mM for alpha-D-glucosamine 1-phosphate (with laminatriose as acceptor, at pH 7.0 and 37°C); Homo sapiens [Singh 2020]
- 0.56 mM for D-glucose (pH 7.0, 30°C recombinant enzyme); Euglena gracilis var. saccharophila [De Doncker 2024]
- 0.6 mM for D-glucose (pH 6.3-6.9, 30°C); Euglena gracilis [Ubiparip 2021]
- 0.7 mM for laminaribiose (pH 6.3-6.9, 30°C); Euglena gracilis [Ubiparip 2021]
- 1.3 mM for laminaritriose (pH 6.3-6.9, 30°C); Euglena gracilis [Ubiparip 2021]
- 1.4 mM for laminaritetraose (pH 6.3-6.9, 30°C); Euglena gracilis [Ubiparip 2021]
- 1.7 mM for alpha-D-mannose 1-phosphate (with cellobiose as acceptor, at pH 7.0 and 37°C); Homo sapiens [Singh 2020]
- 1.8 mM for alpha-D-glucose 1-phosphate (+ laminaribiose); Euglena gracilis [Marechal 1967a]
- 136.4 mM for alpha-D-galactose 1-phosphate (with cellobiose as acceptor, at pH 7.0 and 37°C); Homo sapiens [Singh 2020]
- 2 mM for Laminaripentaose; Euglena gracilis [Marechal 1967a]
- 2 mM for phosphate (pH 7.2, with laminaribiose); Euglena gracilis [Marechal 1967a]
- 2.3 mM for Laminaripentaose (pH 6.3-6.9, 30°C); Euglena gracilis [Ubiparip 2021]
- 2.5 mM for alpha-D-glucose 1-phosphate (with cellobiose as acceptor, at pH 7.0 and 37°C); Homo sapiens [Singh 2020]
- 2.5 mM for alpha-D-mannose 1-phosphate (with laminatriose as acceptor, at pH 7.0 and 37°C); Homo sapiens [Singh 2020]
- 2.9 mM for Laminarihexaose (pH 6.3-6.9, 30°C); Euglena gracilis [Ubiparip 2021]
- 3 mM for laminaritetraose; Euglena gracilis [Marechal 1967a]
- 3 mM for phosphate (pH 7.2, with laminaritetraose); Euglena gracilis [Marechal 1967a]
- 3.1 mM for alpha-D-glucose 1-phosphate (with laminatriose as acceptor, at pH 7.0 and 37°C); Homo sapiens [Singh 2020]
- 31.6 mM for alpha-D-galactose 1-phosphate (with laminatriose as acceptor, at pH 7.0 and 37°C); Homo sapiens [Singh 2020]
- 4 mM for laminaribiose; Euglena gracilis [Marechal 1967a]
- 4.5 mM for laminaritriose; Euglena gracilis [Marechal 1967a]
- 40 mM for glucose; Euglena gracilis [Marechal 1967a]
- 5.8 mM for D-glucose (pH 6.5, 50°C recombinant enzyme); Anaerolinea thermophila [De Doncker 2024]

kcat:
- 0.03 s-1 for alpha-D-mannose 1-phosphate (with cellobiose as acceptor, at pH 7.0 and 37°C); Homo sapiens [Singh 2020]
- 0.04 s-1 for alpha-D-glucosamine 1-phosphate (with cellobiose as acceptor, at pH 7.0 and 37°C); Homo sapiens [Singh 2020]
- 0.09 s-1 for alpha-D-glucosamine 1-phosphate (with laminatriose as acceptor, at pH 7.0 and 37°C); Homo sapiens [Singh 2020]
- 0.15 s-1 for alpha-D-mannose 1-phosphate (with laminatriose as acceptor, at pH 7.0 and 37°C); Homo sapiens [Singh 2020]
- 0.46 s-1 for alpha-D-galactose 1-phosphate (with laminatriose as acceptor, at pH 7.0 and 37°C); Homo sapiens [Singh 2020]
- 0.77 s-1 for alpha-D-galactose 1-phosphate (with cellobiose as acceptor, at pH 7.0 and 37°C); Homo sapiens [Singh 2020]
- 1.1 s-1 for D-glucose (pH 6.3-6.9, 30°C); Euglena gracilis [Ubiparip 2021]
- 1.1 s-1 for D-glucose (pH 7.0, 30°C recombinant enzyme); Euglena gracilis var. saccharophila [De Doncker 2024]
- 1.1 s-1 for laminaribiose (pH 6.3-6.9, 30°C); Euglena gracilis [Ubiparip 2021]
- 1.1 s-1 for Laminarihexaose (pH 6.3-6.9, 30°C); Euglena gracilis [Ubiparip 2021]
- 1.1 s-1 for Laminaripentaose (pH 6.3-6.9, 30°C); Euglena gracilis [Ubiparip 2021]
- 1.1 s-1 for laminaritetraose (pH 6.3-6.9, 30°C); Euglena gracilis [Ubiparip 2021]
- 1.1 s-1 for laminaritriose (pH 6.3-6.9, 30°C); Euglena gracilis [Ubiparip 2021]
- 10.6 s-1 for alpha-D-glucose 1-phosphate (with cellobiose as acceptor, at pH 7.0 and 37°C); Homo sapiens [Singh 2020]
- 784 s-1 for D-glucose (pH 6.5, 50°C recombinant enzyme); Anaerolinea thermophila [De Doncker 2024]
- 9.3 s-1 for alpha-D-glucose 1-phosphate (with laminatriose as acceptor, at pH 7.0 and 37°C); Homo sapiens [Singh 2020]

kcat/KM:
- 0.006 mM-1 s-1 for alpha-D-galactose 1-phosphate (with cellobiose as acceptor, at pH 7.0 and 37°C); Homo sapiens [Singh 2020]
- 0.015 mM-1 s-1 for alpha-D-galactose 1-phosphate (with laminatriose as acceptor, at pH 7.0 and 37°C); Homo sapiens [Singh 2020]
- 0.018 mM-1 s-1 for alpha-D-mannose 1-phosphate (with cellobiose as acceptor, at pH 7.0 and 37°C); Homo sapiens [Singh 2020]
- 0.06 mM-1 s-1 for alpha-D-mannose 1-phosphate (with laminatriose as acceptor, at pH 7.0 and 37°C); Homo sapiens [Singh 2020]
- 1 mM-1 s-1 for alpha-D-glucosamine 1-phosphate (with cellobiose as acceptor, at pH 7.0 and 37°C); Homo sapiens [Singh 2020]
- 1.8 mM-1 s-1 for alpha-D-glucosamine 1-phosphate (with laminatriose as acceptor, at pH 7.0 and 37°C); Homo sapiens [Singh 2020]
- 3 mM-1 s-1 for alpha-D-glucose 1-phosphate (with laminatriose as acceptor, at pH 7.0 and 37°C); Homo sapiens [Singh 2020]
- 4.2 mM-1 s-1 for alpha-D-glucose 1-phosphate (with cellobiose as acceptor, at pH 7.0 and 37°C); Homo sapiens [Singh 2020]

Specific activity:
- 0.3 µmol/min/mg (laminaribiose); Euglena gracilis [Marechal 1967a]
- 0.5 µmol/min/mg (glucose); Euglena gracilis [Marechal 1967a]

Function:
- comparisons of the beta-1,3-(oligo)glucan product profiles of betaOGPs from Anaerolinea thermophila (AtbetaOGP) and Euglena gracilis (EgbetaOGP); Anaerolinea thermophila [De Doncker 2024]
- comparisons of the beta-1,3-(oligo)glucan product profiles of betaOGPs from Anaerolinea thermophila (AtbetatOGP) and Euglena gracilis (EgbetaOGP); Euglena gracilis var. saccharophila [De Doncker 2024]
- evolution (enzyme BOP belongs to the glycoside family 94, GH94); Ochromonas danica, Poterioochromonas malhamensis [Ubiparip 2021]
- evolution (the enzyme belongs to glycoside family 149, GH149); Euglena gracilis, Anaerolinea thermophila, Euglena gracilis var. saccharophila [Ubiparip 2021, Bulmer 2021, De Doncker 2024]
- evolution (the enzyme belongs to glycoside family 149, GH149. Although the overall domain organisation is similar to GH94, Pro_7066 enzyme contains two additional distinct domains flanking its catalytic region and a surface oligosaccharide binding site where laminarihexaose is accommodated, which is distant from the catalytic site and may be involved in the recognition of longer substrates); uncultured bacterium [Bulmer 2021]
- evolution (the enzyme belongs to glycoside family 161, GH161); Ochromonas sp., Paenibacillus polymyxa [Bulmer 2021]
- metabolism (beta-glucan phosphorylases are carbohydrate-active enzymes that catalyze the reversible degradation of beta-linked glucose polymers, with outstanding potential for the biocatalytic bottom-up synthesis of beta-glucans as major bioactive compounds. Three different phosphorylase specificities have been described that involve the disaccharide laminaribiose or beta-1,3-glucans, i.e., laminaribiose phosphorylase (LBP, EC 2.4.1.31), beta-1,3-oligoglucan phosphorylase (BOP, EC 2.4.1.30), and beta-1,3-polyglucan or laminarin phosphorylase (BGP, EC 2.4.1.97). Although all can degrade the characteristic beta-1,3-glycosidic linkage, they exhibit a different preference for the chain length of their substrate); Ochromonas danica, Poterioochromonas malhamensis, Euglena gracilis [Ubiparip 2021]
- physiological function (thermostable beta-1,3-oligoglucan phosphorylase can convert bulk sugars into functional fibers. The enzyme displays a 20fold higher catalytic efficiency than any betaOGP or betaGP reported to date, and it conveniently synthesizes insoluble beta-1,3-glucans up to DP 75 from glucose as a priming substrate); Anaerolinea thermophila, Euglena gracilis var. saccharophila [De Doncker 2024]

Source tissue:
- milk; Homo sapiens [Singh 2020]

Variants:
- coupling of enzye AtbetaOGP with a thermostable variant of Bifidobacterium adolescentis sucrose phosphorylase enables the efficient production of tailorable beta-1,3-(oligo)glucans from sucrose, with a near-complete conversion of over 99 mol%; Anaerolinea thermophila, Euglena gracilis var. saccharophila [De Doncker 2024]
- the inability of some beta-1,3-oligoglucan phosphorylases (BOPs) and beta-1,3-polyglucan (or laminarin) phosphorylases (BGPs, EC 2.4.1.97) to use glucose as an acceptor for beta-glucan synthesis can be overcome through coupled reactions with laminaribiose phosphorylases (EC 2.4.1.31); Ochromonas danica, Poterioochromonas malhamensis, Euglena gracilis [Ubiparip 2021]

Molecular weight:
- 133000 Da (sequence calculation); Anaerolinea thermophila [De Doncker 2024]

pH optimum:
- 5.5; Ochromonas danica, Poterioochromonas malhamensis [Ubiparip 2021]
- 6.3-6.9; Euglena gracilis [Ubiparip 2021]
- 6.5-7; Anaerolinea thermophila [De Doncker 2024]
- 7 (assay at); Euglena gracilis var. saccharophila [De Doncker 2024]
- 7-7.5 (glucose or laminaribiose as acceptor); Euglena gracilis [Marechal 1967a]

pH range:
- 5-8.5 (activity range, profile overview, over 80% of maximal activity at pH 6.5-7.5); Anaerolinea thermophila [De Doncker 2024]

Temperature optimum:
- 22.5 °C; Poterioochromonas malhamensis [Ubiparip 2021]
- 25-30 °C; Ochromonas danica [Ubiparip 2021]
- 30 °C; Euglena gracilis [Ubiparip 2021]
- 30 °C (assay at); Euglena gracilis var. saccharophila [De Doncker 2024]
- 30-37 °C (assay at); Euglena gracilis [Marechal 1967a]
- 65 °C; Anaerolinea thermophila [De Doncker 2024]

Temperature range:
- 45-75 °C (activity range, profile overview, inactivation at 80°C); Anaerolinea thermophila [De Doncker 2024]

Thermal stability:
- 100 °C (purified enzyme, 10 min, inactivation); Anaerolinea thermophila [De Doncker 2024]

Stability:
- without 2-mercaptoethanol: loss of 80% activity after 2 weeks and over 95% after 8 weeks in enzyme extracts, with 2-mercaptoethanol: loss of 50% activity after 8 weeks; Euglena gracilis [Marechal 1967a]

Crystal structure:
- enzyme crystal structure in the absence of substrate (PDB ID 6HQ6) and in complex with laminarihexaose (PDB ID 6HQ8); uncultured bacterium [Bulmer 2021]

Cloning:
- recombinant enzyme expression in Escherichia coli; Euglena gracilis [Bulmer 2021]
- recombinant expression of His-tagged enzyme in Escherichia coli; Anaerolinea thermophila [De Doncker 2024]

Purification:
- recombinant His-tagged enzyme from Escherichia coli by nickel affinity chromatography, dialysis, and ultrafiltration; Anaerolinea thermophila [De Doncker 2024]

Application:
- synthesis (beta-1,3-glucans draw considerable attention for their proven beneficial effects on immunomodulation, cholesterol levels, and glycemic control, and their use as additives in food or moisturizing personal care products. Usage of the enzyme for beta-1,3-glucan synthesis); Ochromonas danica, Poterioochromonas malhamensis, Euglena gracilis [Ubiparip 2021]
- synthesis (glycoside phosphorylases are promising catalysts for the bottom-up synthesis of beta-1,3-(oligo)glucans since they combine strict regioselectivity with a cheap donor substrate (i.e., alpha-glucose 1-phosphate). But the need for an expensive priming substrate (e.g., laminaribiose) and the tendency to produce shorter oligosaccharides still major bottlenecks. The thermostable beta-1,3-oligoglucan phosphorylase can be useful in converting bulk sugars into functional fibers. Coupling of enzye AtbetaOGP with a thermostable variant of Bifidobacterium adolescentis sucrose phosphorylase enables the efficient production of tailorable beta-1,3-(oligo)glucans from sucrose, with a near-complete conversion of over 99 mol%); Anaerolinea thermophila [De Doncker 2024]
- synthesis (glycoside phosphorylases are promising catalysts for the bottom-up synthesis of beta-1,3-(oligo)glucans since they combine strict regioselectivity with a cheap donor substrate (i.e., alpha-glucose 1-phosphate). But the need for an expensive priming substrate (e.g., laminaribiose) and the tendency to produce shorter oligosaccharides still major bottlenecks. The thermostable beta-1,3-oligoglucan phosphorylase can be useful in converting bulk sugars into functional fibers. Coupling of enzyme AtbetaOGP with a thermostable variant of Bifidobacterium adolescentis sucrose phosphorylase enables the efficient production of tailorable beta-1,3-(oligo)glucans from sucrose, with a near-complete conversion of over 99 mol%); Euglena gracilis var. saccharophila [De Doncker 2024]
- synthesis (synthesis of laminarioligosaccharides by combined action of laminaribiose phosphorylase EC 2.4.1.31 and beta-1,3-oligoglucan phosphorylase EC 2.4.1.30); Euglena gracilis [Kitaoka 1991, Kitaoka 2002]
- synthesis (synthesis of laminarioligosaccharides, degree of polymerization is dependent on the glucose/glucose 1-phosphate ratio, overview); Euglena gracilis [Kitaoka 2002]

Names used:
- EC 2.4.1.30 and EC 2.4.1.31 catalyze the same reaction but with different quantitative specificity, EC 2.4.1.30 phosphorolyzes laminaritriose and higher homologues at a greater rate than laminaribiose, while the opposite behavior is observed with EC 2.4.1.31 i.e. laminaribiose phosphorylase; Euglena gracilis [Marechal 1967b, Kitaoka 2002]
- cf. EC 2.4.1.97; Euglena gracilis var. saccharophila [De Doncker 2024]
- not identical with laminaribiose phosphorylase, which catalyzes the same reaction; Euglena gracilis [Marechal 1967a]
- algal beta-1,3-glucan phosphorylase; Euglena gracilis, Ochromonas sp. [Bulmer 2021]
- ANT_17590; Anaerolinea thermophila, Euglena gracilis var. saccharophila [De Doncker 2024]
- AtbetaOGP; Anaerolinea thermophila [De Doncker 2024]
- beta-1,3-D-glucan phosphorylase; Euglena gracilis, Ochromonas sp., Paenibacillus polymyxa, uncultured bacterium [Bulmer 2021]
- beta-1,3-glucan linkage-dependent laminaridextrin phosphorylase; Homo sapiens [Singh 2020]
- beta-1,3-glucan phosphorylase; Homo sapiens [Singh 2020]
- beta-1,3-oligoglucan phosphorylase; Ochromonas danica, Poterioochromonas malhamensis, Euglena gracilis, Anaerolinea thermophila, Euglena gracilis var. saccharophila [Ubiparip 2021, De Doncker 2024]
- betaOGP; Anaerolinea thermophila, Euglena gracilis var. saccharophila [De Doncker 2024]
- BOP; Ochromonas danica, Poterioochromonas malhamensis, Euglena gracilis [Ubiparip 2021]
- EgbetaOGP; Euglena gracilis var. saccharophila [De Doncker 2024]
- EgP1; Euglena gracilis [Bulmer 2021]
- GH149; Homo sapiens [Singh 2020]
- laminaridextrin phosphorylase; Euglena gracilis, Ochromonas malhamensis [Kitaoka 2002]
- LOPase; Euglena gracilis [Kitaoka 1991]
- OcP1; Ochromonas sp. [Bulmer 2021]
- PapP; Paenibacillus polymyxa [Bulmer 2021]
- Pro_7066; Homo sapiens, uncultured bacterium [Singh 2020, Bulmer 2021]

References:
[Marechal 1967a] Marechal, L.R. beta-1,3-Oligoglucan:orthophosphate glucosyltransferases from Euglena gracilis. I. Isolation and some properties of a beta-1,3-oligoglucan phosphorylase (1967), Biochim. Biophys. Acta, 146, 417-430.
[Marechal 1967b] Marechal, L.R. beta-1,3-Oligoglucan: orthophosphate glucosyltransferases from Euglena gracilis. II. Comparative studies between laminaribiose- and beta-1,3-oligoglucan phosphorylase (1967), Biochim. Biophys. Acta, 146, 431-442.
[Kitaoka 1991] Kitaoka, M.; Sasaki, T.; Taniguchi, H. Synthesis of laminarioligosaccharides using a crude extract of Euglena gracilis z cells (1991), Agric. Biol. Chem., 55, 1431-1432.
[Kitaoka 2002] Kitaoka, M.; Hayashi, K. Carbohydrate-processing phosphorolytic enzymes (2002), Trends Glycosci. Glycotechnol., 14, 35-50.
[Singh 2020] Singh, R.P.; Pergolizzi, G.; Nepogodiev, S.A.; de Andrade, P.; Kuhaudomlarp, S.; Field, R.A. Preparative and kinetic analysis of beta-1,4- and beta-1,3-glucan phosphorylases informs access to human milk oligosaccharide fragments and analogues thereof (2020), ChemBioChem, 21, 1043-1049 .
[Ubiparip 2021] Ubiparip, Z.; De Doncker, M.; Beerens, K.; Franceus, J.; Desmet, T. beta-Glucan phosphorylases in carbohydrate synthesis (2021), Appl. Microbiol. Biotechnol., 105, 4073-4087.
[Bulmer 2021] Bulmer, G.; de Andrade, P.; Field, R.; van Munster, J. Recent advances in enzymatic synthesis of beta-glucan and cellulose (2021), Carbohydr. Res., 508, 108411.
[De Doncker 2024] De Doncker, M.; Vleminckx, S.; Franceus, J.; Vercauteren, R.; Desmet, T. Converting bulk sugars into functional fibers discovery and application of a thermostable beta-1,3-oligoglucan phosphorylase (2024), J. Agric. Food Chem., 72, 10497-10505.